Organism: Rhizobiales
Source: RegPrecise 3
Regulator type: Transcription factor
Genomes: Bradyrhizobium japonicum USDA 110 (14 genes); Bradyrhizobium sp. BTAi1 (4 genes)
Most common sites: ATTTTGAATTCATAAT, ATTTTGCATTCATTTT, AAAATGAATGCAAAAT, AATTTGAATGCAAAAA, ATTCTGCATTCAAAAA, TTTTTGAATGCAGAAT

Regulated gene orthologs, most conserved first:
- dld2 (D-lactate dehydrogenase, alternative): 2 of 2 genomes (blr6041, BBta_5731)
- AZC_4683 (Uncharacterized protein, possibly involved in utilization of glycolate and propanediol): 2 of 2 genomes (blr6042, BBta_5732)
- Bll4368 (Transcriptional regulator associated with tricarboxylic transport, GntR family): 2 of 2 genomes (blr6040, BBta_5730)
- sgaA (Serine--glyoxylate aminotransferase (EC 2.6.1.45)): 2 of 2 genomes (bll6039, BBta_5729)
- bll6038 (major facilitator superfamily transport protein): 1 of 2 genomes (bll6038)
- tctC (Tricarboxylate transport protein TctC, periplasmic binding subunit): 1 of 2 genomes (blr4371)
- tctB (Tricarboxylate transport protein TctB, small permease component): 1 of 2 genomes (blr4372)
- tctA (Tricarboxylate transport membrane protein TctA, large permease component): 1 of 2 genomes (blr4373)
- blr4374 (4-hydroxythreonine-4-phosphate dehydrogenase (EC 1.1.1.262)): 1 of 2 genomes (blr4374)

Regulog: Bll4368 - Rhizobiales
Biological process: Glycolate utilization; Lactate utilization
Regulator family: GntR/Others
